A biochemical reaction

Equation
3,6-Anhydro-L-galactonate <=> 2-Dehydro-3-deoxy-L-galactonate

Compounds
  2-Dehydro-3-deoxy-L-galactonate (C20680, C6H10O6)
  3,6-Anhydro-L-galactonate (C20903, C6H10O6)

Substrate-product pairs
  2-Dehydro-3-deoxy-L-galactonate / 3,6-Anhydro-L-galactonate (RC03302)

Pathways
  Pentose and glucuronate interconversions (map00040)
  Microbial metabolism in diverse environments (map01120)

This reaction is 3,6-anhydro-L-galactonate lyase (ring-opening).
KEGG reaction R10900

Enzymes
  3,6-anhydro-L-galactonate cycloisomerase (EC 5.5.1.25)

Orthologs
  3,6-anhydro-L-galactonate cycloisomerase (aci, K20549)

Cross-references
  RHEA: 21515
